tri-o-cresyl phosphate
Danio rerio, Comparative Toxicogenomics Database, MeSH C025541

Interactions in context:
- tri-o-cresyl phosphate inhibits the reaction [PNPLA6 protein results in increased metabolism of phenyl valerate] (PMID 33483753)

Effects on cell and tissue processes:
- tri-o-cresyl phosphate results in increased larval locomotory behavior (PMID 33483753)
- tri-o-cresyl phosphate results in decreased phototaxis (PMID 33483753)
